Curated chemical-gene interactions, Comparative Toxicogenomics Database
Organism: Homo sapiens

Interactions in context:
- the compound binds to and results in increased activity of ESR1 protein (PMID 20707409)

Compound: 2-aminoanthraquinone (MeSH C022970)
